Peptidoglycan recycling in Bacillus cereus (strain AH820)

Class: Cell wall biogenesis

Member: Anhydro-N-acetylmuramic acid kinase, gene anmK (BCAH820_2482), UniProt B7JNT4, EC 2.7.1.170
  1,6-anhydro-N-acetyl-beta-muramate + ATP + H2O = N-acetyl-D-muramate 6-phosphate + ADP + H(+) [RHEA:24952]
  Function: Catalyzes the specific phosphorylation of 1,6-anhydro-N-acetylmuramic acid (anhMurNAc) with the simultaneous cleavage of the 1,6-anhydro ring, generating MurNAc-6-P. Is required for the utilization of anhMurNAc either imported from the medium or derived from its own cell wall murein, and thus plays a role in cell wall recycling.
  Evidence for the pathway: by sequence model
